Reaction: 2 1,2-Diacyl-3-beta-D-galactosyl-sn-glycerol <-> sn-3-D-Galactosyl-sn-2-acylglycerol + Acyl1-monogalactosyl-diacylglycerol (SABIO-RK)